MNXR142434: R06270

Reaction: AH2 + Divinylprotochlorophyllide = A + 13(1)-Oxo-Mg-protoporphyrin IX 13-monomethyl ester
Not balanced or not checked.
Compounds:
- AH2 (MNXM1102421; seedM:cpd11610)
- Divinylprotochlorophyllide (MNXM741308; seedM:cpd08631), C35H29MgN4O5, charge -1, SMILES C=CC1=C(C)C2=N/C1=C\C1=C(C)C3=C4/C(=C5\N=C(/C=C6/C(C)=C(C=C)/C(=C/2)N6[Mg]N14)C(C)=C5CCC(=O)[O-])[C@@H](C(=O)OC)C3=O
- A (MNXM35; chebi:13193), H4*, charge 0, SMILES [H][*]([H])([H])[H]
- 13(1)-Oxo-Mg-protoporphyrin IX 13-monomethyl ester (MNXM90592; seedM:cpd08630), C35H30MgN4O5, charge -2, SMILES C=CC1=C(C)C2=N/C1=C\C1=C(C)C(C([O-])=CC(=O)OC)=C3/C=C4\N=C(/C=C5/C(C)=C(C=C)/C(=C/2)N5[Mg]N13)C(C)=C4CCC(=O)[O-]

The same reaction in each source database:
- ModelSEED rxn11667 (R06270): 13(1)-Oxo-Mg-protoporphyrin IX 13-monomethyl ester + A = Divinylprotochlorophyllide + AH2
